Bracteatin
KEGG compound C08577

## Properties
Formula: C15H10O7
Exact mass: 302.0427
Mol weight: 302.23

## Reactions
Eriodictyol chalcone + Oxygen <=> Bracteatin + H2O (R08005, EC 1.21.3.6)
Aureusidin <=> Bracteatin (R08011)

## Classification
Lipids > PK  Polyketides > PK12 Flavonoids > PK1213 Aurone flavonoids
Phytochemical compounds > Flavonoids > Flavonoids > Aurones

## Cross-references
CAS: 3260-50-2
PubChem: 10770
LIPIDMAPS: LMPK12130044
KNApSAcK: C00008031
NIKKAJI: J22.560F
